Organism: Homo sapiens
Source: CollecTRI2
Regulator class: other regulator or complex
Content: signed links from curated resources and from text mining of abstracts (ExTRI2); counts in brackets are statements of an increase or a decrease

Repressed targets (1):
- TERT (telomerase reverse transcriptase): GOA; PMID 12837246

Regulator: MCPH1 (microcephalin 1)
